Pyocyanine
Mus musculus, Comparative Toxicogenomics Database, MeSH D011710

Pyocyanine results in increased expression of mRNA:
- Ahr, Ctnnb1, Cyp1a1, Tnf (PMID 31078726)

Pyocyanine results in decreased expression of mRNA:
- Ccl5, Fabp4, Pparg (PMID 31078726)

Pyocyanine results in decreased expression of protein:
- Ccl5, Il13 (PMID 31078726)

Pyocyanine results in increased expression of protein:
- Il10, Il6 (PMID 31078726)

Interactions in context:
- Pyocyanine results in increased expression of and affects the localization of NFE2L2 protein (PMID 24015256)

Effects on cell and tissue processes:
- Pyocyanine results in decreased fat cell differentiation, in 3T3-L1 Cells (PMID 31078726)
- Pyocyanine results in decreased fat cell differentiation, in Adipose Tissue, Mesenchymal Stem Cells (PMID 31078726)
- [Pyocyanine results in decreased fat cell differentiation] which results in decreased expression of FABP4 mRNA, in 3T3-L1 Cells (PMID 31078726)
- [Pyocyanine results in decreased fat cell differentiation] which results in decreased expression of PPARG mRNA, in 3T3-L1 Cells (PMID 31078726)
- [Pyocyanine results in decreased fat cell differentiation] which results in increased expression of AHR mRNA, in 3T3-L1 Cells (PMID 31078726)
- [Pyocyanine results in decreased fat cell differentiation] which results in increased expression of CTNNB1 mRNA, in 3T3-L1 Cells (PMID 31078726)
- [Pyocyanine results in decreased fat cell differentiation] which results in increased expression of CYP1A1 mRNA, in 3T3-L1 Cells (PMID 31078726)
- Pyocyanine results in increased lipid catabolic process, in Epididymis, Adipose Tissue, White (PMID 31078726)
- [Pyocyanine results in increased lipid catabolic process] which results in increased secretion of Glycerol, in Epididymis, Adipose Tissue, White (PMID 31078726)
